MNXR180002: R04989_c

Reaction: 2-methoxy-6-(all-trans-octaprenyl)phenol (MNXM1368664) + O2 (MNXM735438) + NADPH (MNXM738702) = 6-methoxy-2-all-trans-octaprenyl-1,4-benzoquinone (MNXM1903) + ADP (MNXM40333) + NADP(+) (MNXM5) + H2O (WATER)
Not balanced or not checked.
EC numbers: 1.14.13.-

The same reaction in each source database:
- ModelSEED rxn31692 (R04989_c): NADPH + O2 + 2-Octaprenyl-6-methoxyphenol = H2O + NADP + ADP + 2-Octaprenyl-6-methoxy-1,4-benzoquinone
